Reaction: 9 hexadecanoate (MNXM108) + 8 Alpha linolenic acid 183 (MNXM1092561) + 8 Gamma linolenic acid 183 (MNXM1092993) + 29 (9Z,12Z)-octadecadienoate (MNXM1108069) + 33 (9Z)-octadecenoate (MNXM1364393) + 10 octadecanoate (MNXM236) + 3 tetradecanoate (MNXM314) + 100 glycerol (MNXM89612) = Monoacylglycerol L major (MNXM1093338) + 100 H2O (WATER)
Not balanced or not checked.

The same reaction in each source database:
- BiGG: Glycerol + H+ + 0.09 Hexadecanoate (n-C16:0) + 0.1 Octadecanoate (n-C18:0) + 0.33 Octadecenoate (n-C18:1) + 0.03 Tetradecanoate (n-C14:0) + 0.29 Octadecadienoate  n C182  C18H31O2 + 0.08 Gamma linolenic acid  183  C18H29O2 + 0.08 Alpha linolenic acid  183  C18H29O2 = H2O H2O + 0.01 Monoacylglycerol  L major  C2070H3862O400

Names: Glycerol-ester acylhydrolase (monoacylglycerol lipase)

Source identifiers: BiGG MGLYCL_LM
MetaNetX MNXR159673
